Possible Homo sapiens genes, matched automatically to the figure's text: PARTICL, ELL, TBX5, FBXW11, NLRP3, HCAR2, IL18

Caption: Melatonin alleviates Ti-particles induced osteolysis through the enrichment of gut microbiota metabolite butyrate. Melatonin reverses the dysbacteriosis triggered by inflammatory osteolysis and raises the relative abundance of SCFA producing bacterium. Enrichment of butyrate following the change of microbiota activates GPR109A and suppresses osteolysis via inhibiting NLRP3 inflammasome activation
Paper: Melatonin alleviates titanium nanoparticles induced osteolysis via activation of butyrate/GPR109A signaling pathway. Yanglin Wu, et al. J Nanobiotechnology. 2021;19:170. PMC8182936, F8
Pathway figure: Melatonin alleviates titanium nanoparticles induced osteolysis via activation of butyrate/GPR109A signaling pathway
